Amino Acids (Homoserine) in Methanothermobacter marburgensis str. Marburg
Subsystem of Casini2022 - Methanothermobacter marburgensis Marburg (BioModels MODEL2211290003), a genome-scale metabolic model of Methanothermobacter marburgensis str. Marburg. It holds 2 reactions and 1 gene.

1. MetX: Acetyl-CoA:L-homoserine O-acetyltransferase (HSERTA), EC 2.3.1.31
   Acetyl-CoA + L-Homoserine ⇌ Coenzyme A, CoA-SH + O-Acetyl-L-homoserine, O-Acetylhomoserine  (cytosol)
   Genes: ISG34_01945

2. O acetylhomoserine thiol lyase (AHSERL2), EC 2.5.1.49
   Hydrogen sulfide + O-Acetyl-L-homoserine, O-Acetylhomoserine → Acetate + L-Homocysteine  (cytosol)